# NADA
Type: synthetic organic

Targets:
TRPM8 [TRPM8] (channel blocker, non-selective; human)
TRPV1 [TRPV1] (channel blocker, non-selective; human)